Operon: ycjY-ymjDC-mpaA
Species: Escherichia coli K-12 MG1655
Database: RegulonDB 14.5
Location: 1389870-1391853, reverse strand
Promoter sequences: the transcription start is the capital letter

Genes in order:
1. ycjY (b1327): putative hydrolase YcjY
2. ymjD (b4673): uncharacterized protein YmjD
3. ymjC (b4525): putative uncharacterized protein YmjC
4. mpaA (b1326): murein tripeptide amidase A

Transcription units:
- ymjC, mpaA. Weak evidence.
- ycjY, from promoter ycjYp6 (sigma32), start -219 from ycjY, sequence atcccaatcgttcttctatacgacgcactatctggcttaaagctgactgcgccatgctcaGgcgggctgctgcacgagtga; repressed by PgrR. Weak evidence.
- mpaA; repressed by PgrR. Strong evidence, PMID 23301696.
- ycjY, ymjD, ymjC, mpaA, from promoter ycjYp6 (sigma32), start -219 from ycjY, sequence atcccaatcgttcttctatacgacgcactatctggcttaaagctgactgcgccatgctcaGgcgggctgctgcacgagtga; repressed by PgrR. Weak evidence, PMID 23301696.
